# OSBPL11, oxysterol binding protein-like 11 (Macaca mulatta)

Lipid-related gene in the LIPID MAPS Proteome Database (LMP014461). Gene ID 716096. UniProt F7H2Z4.

Alternate names: oxysterol binding protein-like 11;
Map Location: chromosome:2
Similarity: Belongs to the OSBP family.
Similarity: Contains 1 PH domain.
GO process: fat cell differentiation (IEA); lipid transport (IEA); positive regulation of sequestering of triglyceride (IEA)
Domains: Oxysterol-binding protein; Oxysterol-binding protein, conserved site; Pleckstrin homology domain; Pleckstrin homology-like domain